MNXR204413: reaction in the MetaNetX namespace

Reaction: 11(Z),14(Z)-Eicosadienoic acid (MNXM1364272) [side 1] = 11(Z),14(Z)-Eicosadienoic acid (MNXM1364272) [side 2]
Mass and charge balanced. Transport between compartments.
Compounds:
- 11(Z),14(Z)-Eicosadienoic acid (MNXM1364272; chebi:194379), C20H36O2, charge 0, SMILES CCCCC/C=C/C/C=C/CCCCCCCCCC(=O)O

The same reaction in each source database:
- VMH CE4843td: Cis,Cis-11,14-Eicosadienoic Acid [cytosol] => Cis,Cis-11,14-Eicosadienoic Acid [extracellular]
- VMH HMR_0428: Eicosadienoic acid [extracellular] => Eicosadienoic acid [cytosol]
- VMH HMR_9739: Eicosadienoic acid [lysosome] => Eicosadienoic acid [cytosol]
